Relations of Homo sapiens CCL19 in Comparative Toxicogenomics Database, through Pathway Commons

CCL19 is affected by 1-nitropyrene [PMID 19428942]; Arsenic [PMID 19962721, 24675094]; S-(1,2-dichlorovinyl)-L-cysteine [PMID 35811015]; acetylsalicylic acid [PMID 11906190]; aripiprazole [PMID 31476115]; butanal [PMID 26079696]; capecitabine [PMID 36183961]; eugenol [PMID 17936526]; fluoride salt [PMID 19962721]; formaldehyde [PMID 23649840]; fragrance [PMID 24768652]; iron(2+) sulfate (anhydrous) [PMID 19428942]; lipopolysaccharide [PMID 15665042, 16099135, 35811015]; malathion [PMID 37047231]; methotrexate [PMID 17400583]; nickel atom [PMID 24768652, 25583101]; ozone [PMID 31476115]; paracetamol [PMID 26690555]; silicon dioxide [PMID 19428942]; zinc dichloride [PMID 19428942].